EC 3.4.22.1: cathepsin B (BRENDA) (part 2 of 17)
Reaction: Hydrolysis of proteins with broad specificity for peptide bonds. Preferentially cleaves -Arg-Arg-/- bonds in small molecule substrates (thus differing from cathepsin L). In addition to being an endopeptidase, shows peptidyl-dipeptidase activity, liberating C-terminal dipeptides
Natural substrates and products in Homo sapiens: the enzyme is involved in inflammatory processes [Tsai 2009]; the enzyme is involved in degradation of extracellular matrix and of basement membrane components leading to tumor invasion in the intestine. Expression of matrix metalloproteinase-9 and cathepsin B is correlated with lymph node metastasis in advanced gastric carcinoma, but not with patients' postoperative survival, overview. Correlation between the synthesis of cysteine and serine proteases and the potential tumor invasion [Czyzewska 2008]; cathepsin-B is a lysosomal cysteine proteasewith broad substrate specificity, which belongs to a family of 11 cysteine proteases. The enzyme is involved in tumor progression, e.g. of endometrial carcinomas [Devetzi 2009]; autocatalytic activation of the inactive proenzyme [Redzynia 2008]; regulation of cathepsin B in gingival fibroblasts involves interleukin-6 and its receptor along with the Cav-1-JNK-AP-1 pathway, overview [Yamaguchi 2008]; Porphyromonas gingivalis strain 381 or its lipopolysaccharides increases the expression of cathepsin B in oral epithelial cells [Elkaim 2008]; cathepsin B is involved in the trafficking of TNF-alpha-containing vesicles to the plasma membrane in macrophages [Ha 2008]; TNF-alpha + H2O -> ? (cathepsin B is required for optimal posttranslational processing of TNF-alpha) [Ha 2008]; cysteine cathepsins play a critical role in the biologic activity of tumor-shed vesicles at acidic pH, but not at physiological pH, endothelial cell invasiveness is increased by tumor-shed vesicles exposed to acidic pH, overview [Giusti 2008]; cathepsin B is expressed in cerebral aneurysms and promotes the progression of cerebral aneurysms, which include degradation of extracellular matrix in arterial walls in strong subarachnoid hemorrhage, overview [Aoki 2008]; increased cathepsin B levels in acute and chronic lung diseases resulting from high levels of extracellular neutrophil elastase, expression of the protease can be inhibited by alpha1-antitrypsin augmentation therapy [Geraghty 2008]; participation of cathepsin B in emodin-induced apoptosis in HK-2 cells, enzyme inhibition by Ca-074 causes significant attenuation the ratio of hypodiploid and apoptotic cells, partially blockage of caspase 3 activation and inhibition of reduction of cell viability induced by emodin, overview [Wang 2008]; autocatalytic activation of procathepsin B is largely insensitive to mutations in the cleavage site region and can proceed at neutral pH when bound to heparin and other negatively charged surfaces, which may account for an extracellular physiological role of cathepsins [Pungercar 2009]
Natural substrates and products in Homo sapiens: caspase 1 precursor + H2O -> ? [Bien 2010]
Substrates and products in Homo sapiens: benzyloxycarbonyl-Arg-Arg-4-methylcoumarin 7-amide + H2O -> benzyloxycarbonyl-Arg-Arg + 7-amino-4-methylcoumarin [Brzin 1988, Buttle 1988, Baricos 1988, Simon 1986, Rich 1986, Barrett 1981]; benzyloxycarbonyl-Arg-Arg-beta-naphthylamide + H2O -> benzyloxycarbonyl-Arg-Arg + beta-naphthylamine [Buttle 1988, Simon 1986, Gounaris 1982, Barrett 1981]; benzyloxycarbonyl-Phe-Arg-4-methylcoumarin-7-amide -> benzyloxycarbonyl-Phe-Arg + 7-amino-4-methylcoumarin [Buttle 1988, Baricos 1988, Simon 1986, Barrett 1981]; Arg-4-methylcoumaryl-7-amide + H2O -> Arg + 7-amino-4-methylcoumarin [Simon 1986]; benzyloxycarbonyl-Ala-Arg-Arg-4-methoxy-beta-naphthylamide + H2O -> benzyloxycarbonyl-Ala-Arg-Arg + 4-methoxy-beta-naphthylamine [Simon 1986]; benzyloxycarbonyl-Arg-Arg-4-methoxy-beta-naphthylamide + H2O -> benzyloxycarbonyl-Arg-Arg + 4-methoxy-beta-naphthylamine [Simon 1986]; benzyloxycarbonyl-Val-Lys-Lys-Arg-4-methoxy-beta-naphthylamide + H2O -> ? + 4-methoxy-beta-naphthylamine [Simon 1986]; Collagen + H2O -> Hydrolyzed collagen [Simon 1986, Evans 1978]; proteoglycans + H2O -> hydrolyzed proteoglycans [Simon 1986]; benzoyl-DL-Arg-beta-naphthylamide + H2O -> benzoyl-DL-Arg + beta-naphthylamine [Gounaris 1982, Barrett 1981, Swanson 1974]; benzoyl-DL-Arg-p-nitroanilide + H2O -> benzoyl-DL-Arg + p-nitroaniline [Barrett 1981, Evans 1978, Swanson 1974]; Arg-beta-naphthylamide + H2O -> Arg + beta-naphthylamine [Evans 1978]; benzyloxycarbonyl-Ala-4-nitrophenyl ester + H2O -> benzyloxycarbonyl-Ala + 4-nitrophenol [Evans 1978]; benzyloxycarbonyl-Gly-4-nitrophenyl ester + H2O -> benzyloxycarbonyl-Gly + 4-nitrophenol [Evans 1978]; benzyloxycarbonyl-Lys-4-nitrophenyl ester + H2O -> benzyloxycarbonyl-Lys + 4-nitrophenol [Evans 1978]; benzoyl-arginine ethyl ester + H2O -> benzoyl-arginine + ethanol [Swanson 1974]; benzoyl-DL-argininamide + H2O -> benzoyl-DL-arginine + NH3 [Swanson 1974]; denatured hemoglobin + H2O -> hydrolyzed denatured hemoglobin [Swanson 1974]; myoglobin + H2O -> hydrolyzed myoglobin [Swanson 1974]; enzyme prefers large aromatic residues at S2' subsite and the exopeptidase activity prefers aromatic side chains in P2' position [Krupa 2002]; 2,4-dinitrophenyl-GARFW-OH + H2O -> ? [Cezari 2002]; 2,4-dinitrophenyl-GDRFW-OH + H2O -> ? [Cezari 2002]; 2,4-dinitrophenyl-GERFW-OH + H2O -> ? [Cezari 2002]; 2,4-dinitrophenyl-GFAFW-OH + H2O -> ? [Cezari 2002]; 2,4-dinitrophenyl-GFDFW-OH + H2O -> ? [Cezari 2002]; 2,4-dinitrophenyl-GFEFW-OH + H2O -> ? [Cezari 2002]
Substrates and products in Homo sapiens: 2,4-dinitrophenyl-GFFFW-OH + H2O -> ? [Cezari 2002]; 2,4-dinitrophenyl-GFGFW-OH + H2O -> ? [Cezari 2002]; 2,4-dinitrophenyl-GFHFW-OH + H2O -> ? [Cezari 2002]; 2,4-dinitrophenyl-GFIFW-OH + H2O -> ? [Cezari 2002]; 2,4-dinitrophenyl-GFKFW-OH + H2O -> ? [Cezari 2002]; 2,4-dinitrophenyl-GFLFW-OH + H2O -> ? [Cezari 2002]; 2,4-dinitrophenyl-GFPFW-OH + H2O -> ? [Cezari 2002]; 2,4-dinitrophenyl-GFQFW-OH + H2O -> ? [Cezari 2002]; 2,4-dinitrophenyl-GFRAW-OH + H2O -> ? [Cezari 2002]; 2,4-dinitrophenyl-GFRDW-OH + H2O -> ? [Cezari 2002]; 2,4-dinitrophenyl-GFREW-OH + H2O -> ? [Cezari 2002]; 2,4-dinitrophenyl-GFRFW-OH + H2O -> ? [Cezari 2002]; 2,4-dinitrophenyl-GFRGW-OH + H2O -> ? [Cezari 2002]; 2,4-dinitrophenyl-GFRHW-OH + H2O -> ? [Cezari 2002]; 2,4-dinitrophenyl-GFRIW-OH + H2O -> ? [Cezari 2002]; 2,4-dinitrophenyl-GFRKW-OH + H2O -> ? [Cezari 2002]; 2,4-dinitrophenyl-GFRLW-OH + H2O -> ? [Cezari 2002]; 2,4-dinitrophenyl-GFRPW-OH + H2O -> ? [Cezari 2002]; 2,4-dinitrophenyl-GFRQW-OH + H2O -> ? [Cezari 2002]; 2,4-dinitrophenyl-GFRRW-OH + H2O -> ? [Cezari 2002]; 2,4-dinitrophenyl-GFRSW-OH + H2O -> ? [Cezari 2002]; 2,4-dinitrophenyl-GFRVW-OH + H2O -> ? [Cezari 2002]; 2,4-dinitrophenyl-GFRW R-OH + H2O -> ? [Cezari 2002]; 2,4-dinitrophenyl-GFRWA-OH + H2O -> ? [Cezari 2002]; 2,4-dinitrophenyl-GFRWD-OH + H2O -> ? [Cezari 2002]; 2,4-dinitrophenyl-GFRWE-OH + H2O -> ? [Cezari 2002]; 2,4-dinitrophenyl-GFRWF-OH + H2O -> ? [Cezari 2002]; 2,4-dinitrophenyl-GFRWG-OH + H2O -> ? [Cezari 2002]; 2,4-dinitrophenyl-GFRWI-OH + H2O -> ? [Cezari 2002]; 2,4-dinitrophenyl-GFRWK-OH + H2O -> ? [Cezari 2002]; 2,4-dinitrophenyl-GFRWL-OH + H2O -> ? [Cezari 2002]; 2,4-dinitrophenyl-GFRWP-OH + H2O -> ? [Cezari 2002]; 2,4-dinitrophenyl-GFRWQ-OH + H2O -> ? [Cezari 2002]; 2,4-dinitrophenyl-GFRWS-OH + H2O -> ? [Cezari 2002]; 2,4-dinitrophenyl-GFRWV-OH + H2O -> ? [Cezari 2002]; 2,4-dinitrophenyl-GFRWY-OH + H2O -> ? [Cezari 2002]; 2,4-dinitrophenyl-GFRYW-OH + H2O -> ? [Cezari 2002]; 2,4-dinitrophenyl-GFSFW-OH + H2O -> ? [Cezari 2002]; 2,4-dinitrophenyl-GFVFW-OH + H2O -> ? [Cezari 2002]; 2,4-dinitrophenyl-GFYFW-OH + H2O -> ? [Cezari 2002]; 2,4-dinitrophenyl-GGRFW-OH + H2O -> ? [Cezari 2002]; 2,4-dinitrophenyl-GHRFW-OH + H2O -> ? [Cezari 2002]; 2,4-dinitrophenyl-GIRFW-OH + H2O -> ? [Cezari 2002]; 2,4-dinitrophenyl-GKRFW-OH + H2O -> ? [Cezari 2002]; 2,4-dinitrophenyl-GLRFW-OH + H2O -> ? [Cezari 2002]; 2,4-dinitrophenyl-GPRFW-OH + H2O -> ? [Cezari 2002]; 2,4-dinitrophenyl-GQRFW-OH + H2O -> ? [Cezari 2002]
Substrates and products in Homo sapiens: 2,4-dinitrophenyl-GRRFW-OH + H2O -> ? [Cezari 2002]; 2,4-dinitrophenyl-GSRFW-OH + H2O -> ? [Cezari 2002]; 2,4-dinitrophenyl-GVRFW-OH + H2O -> ? [Cezari 2002]; 2,4-dinitrophenyl-GYRFW-OH + H2O -> ? [Cezari 2002]; Abz-FF-3-dinitrophenyl-2,3-diaminopropionic acid-W-OH + H2O -> ? [Cezari 2002]; Abz-FR-3-dinitrophenyl-2,3-diaminopropionic acid-W-OH + H2O -> ? [Cezari 2002]; Abz-FR-epsilon-dinitrophenyl-L-lysyl-2,3-diaminopropionic acid-P-OH + H2O -> ? [Cezari 2002]; Abz-FR-epsilon-dinitrophenyl-L-lysyl-2,3-diaminopropionic acid-W-OH + H2O -> ? [Cezari 2002]; Abz-FRA-epsilon-dinitrophenyl-L-lysyl-2,3-diaminopropionic acid-OH + H2O -> ? [Cezari 2002]; Abz-FRF-epsilon-dinitrophenyl-L-lysyl-2,3-diaminopropionic acid-OH + H2O -> ? [Cezari 2002]; enzyme prefers dipeptidyl pathway over monopeptidyl carboxypeptidase pathway [Therrien 2001]; acetyl-Arg-Arg-4-methylcoumarin-7-amide + H2O -> acetyl-L-Arg-L-Arg + 7-amino-4-methylcoumarin [Melo 2001]; acetyl-L-Phe-L-Arg-4-methylcoumarin-7-amide + H2O -> acetyl-L-Phe-L-Arg + 7-amino-4-methylcoumarin [Melo 2001]; benzoyl-L-3-pyridyl-Ala-l-Arg-4-methylcoumarin-7-amide + H2O -> benzoyl-L-3-pyridyl-Ala-L-Arg + 7-amino-4-methylcoumarin [Melo 2001]; benzoyl-L-4-aminocyclohexy-Ala-L-Arg-4-methylcoumarin-7-amide + H2O -> benzoyl-L-4-aminocyclohexyl-Ala-L-Arg + 7-amino-4-methylcoumarin [Melo 2001]; benzoyl-L-4-aminomethyl-N-isopropyl-Phe-L-Arg-4-methylcoumarin-7-amide + H2O -> benzoyl-L-4-aminomethyl-N-isopropyl-Phe-L-Arg + 7-amino-4-methylcoumarin [Melo 2001]; benzoyl-L-4-aminomethyl-Phe-L-Arg-4-methylcoumarin-7-amide + H2O -> benzoyl-L-4-aminomethyl-Phe-L-Arg + 7-amino-4-methylcoumarin [Melo 2001]; benzoyl-L-4-guanidine-Phe-L-Arg-4-methylcoumarin-7-amide + H2O -> benzoyl-L-4-guanidine-Phe-L-Arg + 7-amino-4-methylcoumarin [Melo 2001]; benzoyl-L-4-piperidinyl-Ala-L-Arg-4-methylcoumarin-7-amide + H2O -> benzoyl-L-4-piperidinyl-Ala-L-Arg + 7-amino-4-methylcoumarin [Melo 2001]; benzoyl-L-Arg-L-Arg-4-methylcoumarin-7-amide + H2O -> benzoyl-L-Arg-L-Arg + 7-amino-4-methylcoumarin [Melo 2001]; benzoyl-L-His-L-Arg-4-methylcoumarin-7-amide + H2O -> benzoyl-L-His-L-Arg + 7-amino-4-methylcoumarin [Melo 2001]; benzoyl-L-N-dimethyl-His-L-Arg-4-methylcoumarin-7-amide + H2O -> benzoyl-L-N-dimethyl-His-L-Arg + 7-amino-4-methylcoumarin [Melo 2001]; benzoyl-L-Phe-L-Arg-4-methylcoumarin-7-amide + H2O -> benzoyl-L-Phe-L-Arg + 7-amino-4-methylcoumarin [Melo 2001]; phenylacetyl-L-Arg-L-Arg-4-methylcoumarin-7-amide + H2O -> phenylacetyl-L-Arg-L-Arg + 7-amino-4-methylcoumarin [Melo 2001]
Substrates and products in Homo sapiens: phenylacetyl-L-Phe-L-Arg-4-methylcoumarin-7-amide + H2O -> phenylacetyl-L-Phe-L-Arg + 7-amino-4-methylcoumarin [Melo 2001]; Z-L-Arg-L-Arg-4-methylcoumarin-7-amide + H2O -> Z-L-Arg-L-Arg + 7-amino-4-methylcoumarin [Melo 2001]; Z-L-Phe-L-Arg-4-methylcoumarin-7-amide + H2O -> Z-L-Phe-L-Arg + 7-amino-4-methylcoumarin [Melo 2001]; preference for substrate cleavage through dipeptidyl pathway, influence of substrate P2-P1 residues [Menard 2001]; Boc-L-Leu-L-Lys-L-Arg-4-methylcoumarin-7-amide + H2O -> Boc-L-Leu-L-Lys-L-Arg + 7-amino-4-methylcoumarin (pH-dependence of reaction) [Cathers 2002]; antiprotease secretory leucoprotease inhibitor + H2O -> cleaved SLP1 protein (i.e. SLP1 protein, cleavage between residues Thr67 and Tyr68) [Taggart 2001]; o-aminobenzoyl-L-Phe-L-Arg-L-Lys-epsilon-N-2,4-dinitrophenylamide + H2O -> ? [Almeida 2001]; acetyl-F-R-4-methylcoumarin-7-amide + H2O -> acetyl-F-R + 7-amino-4-methylcoumarin [Del Nery 2000]; benzyloxycarbonyl-FR-4-methylcoumarin-7-amide + H2O -> benzyloxycarbonyl-FR + 7-amino-4-methylcoumarin [Del Nery 2000]; epsilon-aminocaproic acid-L-Leu-Gly-4-methylcoumarin-7-amide + H2O -> epsilon-aminocaproic acid-L-Leu-Gly + 7-amino-4-methylcoumarin [Del Nery 2000]; epsilon-aminocaproic acid-L-Leu-L-(O-benzyl)serine-4-methylcoumarin-7-amide + H2O -> epsilon-aminocaproic acid-L-Leu-L-(O-benzyl)serine + 7-amino-4-methylcoumarin [Del Nery 2000]; epsilon-aminocaproic acid-L-Leu-L-(O-benzyl)threonine-4-methylcoumarin-7-amide + H2O -> epsilon-aminocaproic acid-L-Leu-L-(O-benzyl)threonine + 7-amino-4-methylcoumarin [Del Nery 2000]; epsilon-aminocaproic acid-L-Leu-L-(O-methyl)-tyrosine-4-methylcoumarin-7-amide + H2O -> epsilon-aminocaproic acid-L-Leu-L-(O-methyl)-tyrosine + 7-amino-4-methylcoumarin [Del Nery 2000]; epsilon-aminocaproic acid-L-Leu-L-(S-benzyl)cysteine-4-methylcoumarin-7-amide + H2O -> epsilon-aminocaproic acid-L-Leu-L-(S-benzyl)cysteine + 7-amino-4-methylcoumarin [Del Nery 2000]; epsilon-aminocaproic acid-L-Leu-L-Phe-4-methylcoumarin-7-amide + H2O -> epsilon-aminocaproic acid-L-Leu-L-Phe + 7-amino-4-methylcoumarin [Del Nery 2000]; epsilon-aminocaproic acid-L-R-4-methylcoumarin-7-amide + H2O -> epsilon-aminocaproic acid-L-R + 7-amino-4-methylcoumarin [Del Nery 2000]; o-aminobenzoic acid-L-Lys-L-Leu-Gly-L-Phe-L-Ser-L-Lys-L-Gln-2,4-dinitrophenyl-ethylenediamine + H2O -> o-aminobenzoic acid-L-Lys-L-Leu-Gly-L-Phe-L-Ser-L-Lys-L-Gln + 2,4-dinitrophenyl-ethylenediamine [Del Nery 2000]; o-aminobenzoic acid-L-Lys-L-Leu-L-(O-benzyl)serine-L-Phe-L-Ser-L-Lys-L-Gln-2,4-dinitrophenyl-ethylenediamine + H2O -> o-aminobenzoic acid-L-Lys-L-Leu-L-(O-benzyl)serine-L-Phe-L-Ser-L-Lys-L-Gln + 2,4-dinitrophenyl-ethylenediamine [Del Nery 2000]
Substrates and products in Homo sapiens: o-aminobenzoic acid-L-Lys-L-Leu-L-(O-benzyl)threonine-L-Phe-L-Ser-L-Lys-L-Gln-2,4-dinitrophenyl-ethylenediamine + H2O -> o-aminobenzoic acid-L-Lys-L-Leu-L-(O-benzyl)threonine-L-Phe-L-Ser-L-Lys-L-Gln + 2,4-dinitrophenyl-ethylenediamine [Del Nery 2000]; o-aminobenzoic acid-L-Lys-L-Leu-L-(S-benzyl)cysteine-L-Phe-L-Ser-L-Lys-L-Gln-2,4-dinitrophenyl-ethylenediamine + H2O -> o-aminobenzoic acid-L-Lys-L-Leu-L-(S-benzyl)cysteine-L-Phe-L-Ser-L-Lys-L-Gln + 2,4-dinitrophenyl-ethylenediamine [Del Nery 2000]; o-aminobenzoic acid-L-Lys-L-Leu-L-Arg-L-Phe-L-Ser-L-Lys-L-Gln-2,4-dinitrophenyl-ethylenediamine + H2O -> o-aminobenzoic acid-L-Lys-L-Leu-L-Arg-L-Phe-L-Ser-L-Lys-L-Gln + 2,4-dinitrophenyl-ethylenediamine [Del Nery 2000]; o-aminobenzoic acid-L-Lys-L-Leu-L-Phe-L-Phe-L-Ser-L-Lys-L-Gln-2,4-dinitrophenyl-ethylenediamine + H2O -> o-aminobenzoic acid-L-Lys-L-Leu-L-Phe-L-Phe-L-Ser-L-Lys-L-Gln + 2,4-dinitrophenyl-ethylenediamine [Del Nery 2000]; no reaction with procarboxypeptidase and proelastase [Lindkvist 2006]; Nalpha-CBZ-Arg-Arg 7-amido-4-methylcoumarin + H2O -> Nalpha-CBZ-Arg-Arg + 7-amino-4-methylcoumarin (1 mM DTT) [Lindkvist 2006]; trypsinogen + H2O -> trypsin + ? (1 mM DTT, 1 mM EDTA, pH 4.1, room temperature) [Lindkvist 2006]; trypsinogen activation peptide + H2O -> ? (1 mM DTT, 1 mM EDTA, pH 4.1, room temperature) [Lindkvist 2006]; Abz-GIVRAK(Dnp)-OH + H2O -> ? (200 mM NaCl, 2.5 mM DTT, pH 4.5, 37°C) [Cotrin 2004]; Abz-GXXRZK(Dnp)-OH + H2O -> ? (200 mM NaCl, 2.5 mM DTT, pH 4.5, 37°C) [Cotrin 2004]; Abz-GXXZXK(Dnp)-OH + H2O -> ? (200 mM NaCl, 2.5 mM DTT, pH 4.5, 37°C) [Cotrin 2004]; Abz-GXZRXK(Dnp)-OH + H2O -> ? (200 mM NaCl, 2.5 mM DTT, pH 4.5, 37°C) [Cotrin 2004]; Abz-GZXRXK(Dnp)-OH + H2O -> ? (200 mM NaCl, 2.5 mM DTT, pH 4.5, 37°C) [Cotrin 2004]; no reaction with Abz-GIVRPK(Dnp)-OH [Cotrin 2004]; Cbz-FR-7-amido-4-methylcoumarin + H2O -> Cbz-Phe-Arg + 7-amino-4-methylcoumarin (37°C, pH 6.0, 200 mM NaCl, 1 mM EDTA, 5 nM DTT) [Cunha 2005]; Z-Arg-Arg-7-amido-4-methylcoumarin + H2O -> Z-Arg-Arg + 7-amino-4-methylcoumarin (1 mM DTT, 2 mM EDTA, pH 6.8, 37°C, activity varied from 0.013 to 3.4 U/mg protein in normal tissue and from 0.007 to 20.0 U/mg protein in cancer tissue) [Troy 2004]; cathepsin B can partially process the 48000 Da intermediate into 34000 Da mature cathepsin D [Laurent-Matha 2006]; Z-Arg-Arg-cresyl violet + H2O -> Z-Arg-Arg + cresyl violet [Premzl 2006]; Z-Phe-Arg-4-methylcoumarin-7-amide + H2O -> Z-Phe-Arg + 7-amino-4-methylcoumarin [Premzl 2006]
Substrates and products in Homo sapiens: benzyloxycarbonyl-phenylalanyl-arginyl-7-amido-4-methylcoumarin + H2O -> Z-Phe-Arg + 7-amino-4-methylcoumarin (37°C, 1 mM DTT, 1 mM EDTA, pH 6.0) [Wieczerzak 2005]; sphingosine kinase-1 + H2O -> ? (cleaves at histidine 122 and arginine 199) [Taha 2006]; 6-maleimidocaproic acid-L-Arg-Arg-Ala-Leu-Ala-Leu-Ala-camptothecin + H2O -> ? (product: major cleavage products are L-Leu-Ala-Leu-Ala-camptothecin, L-Ala-Leu-Ala-camptothecin, L-Leu-Ala-camptothecin, and camptothecin) [Schmid 2007]; 6-maleimidocaproic acid-L-Arg-Arg-Ala-Leu-Ala-Leu-doxorubicin + H2O -> ? (product: major cleavage products are L-Leu-Ala-Leu-doxorubicin, L-Leu-doxorubicin, and doxorubicin) [Schmid 2007]; benzyloxycarbonyl-L-Arg-7-amido-4-methylcoumarin + H2O -> benzyloxycarbonyl-L-Arg + 7-amino-4-methylcoumarin [Serveau-Avesque 2006]; benzyloxycarbonyl-L-Arg-Arg-7-amido-4-methylcoumarin + H2O -> benzyloxycarbonyl-L-Arg-Arg + 7-amino-4-methylcoumarin [Serveau-Avesque 2006, Myers 2007, Hoang 2008a]; benzyloxycarbonyl-L-Phe-Arg-7-amido-4-methylcoumarin + H2O -> benzyloxycarbonyl-L-Phe-Arg + 7-amino-4-methylcoumarin [Serveau-Avesque 2006]; cathepsin B is able to self-activate [Serveau-Avesque 2006]; N-benzyloxycarbonyl-L-Leu-L-Arg 7-amido-4-methylcoumarin + H2O -> benzyloxycarbonyl-L-Leu-L-Arg + 7-amino-4-methylcoumarin [Serveau-Avesque 2006]; 5-amino-1-(phenylsulfonyl)-1H-pyrazol-3-yl thiophene-2-carboxylate + H2O -> 5-amino-1-(phenylsulfonyl)-1,2-dihydro-3H-pyrazol-3-one + thiophene-2-carbaldehyde [Myers 2007]; 5-amino-1-[(4-methoxyphenyl)sulfonyl]-1H-pyrazol-3-yl pyridine-4-carboxylate + H2O -> 5-amino-1-[(4-methoxyphenyl)sulfonyl]-1,2-dihydro-3H-pyrazol-3-one + pyridine-4-carbaldehyde [Myers 2007]; N-benzyloxycarbonyl-L-Val-Lys-Lys-Arg-beta-naphthylamide + H2O -> N-benzyloxycarbonyl-L-Val-Lys-Lys-Arg + beta-naphthylamine [Sandes 2007]; benzyloxycarbonyl-L-Phe-L-Arg-7-amido-4-methylcoumarin + H2O -> benzyloxycarbonyl-L-Phe-L-Arg + 7-amino-4-methylcoumarin [Gunatilleke 2008a]; N-benzyloxycarbonyl-L-Arg-Arg-7-amido-4-methylcoumarin + H2O -> N-benzyloxycarbonyl-L-Arg-Arg + 7-amino-4-methylcoumarin [Nagaraj 2006]; chemokine (C-C motif) ligand 20 + H2O -> CCL20 1-66 isoform + ? (CCL20 is also known as liver- and activation-regulated chemokine (LARC), MIP-3alpha, or exodus-1; product: cathepsin B specifically cleaves off four C-terminally located amino acids and generates a CCL20 1-66 isoform with full functional activity) [Hasan 2006]; N-benzyloxycarbonyl-L-Arg-L-Arg-7-amido-4-methylcoumarin + H2O -> N-benzyloxycarbonyl-L-Arg-L-Arg + 7-amino-4-methylcoumarin [Gunatilleke 2008b]
Substrates and products in Homo sapiens: herpes simplex virus type 1 origin binding protein + H2O -> herpes simplex virus type 1 origin binding protein 1 (53 kDa protein; product: 50 kDa protein) [Link 2007]; Nalpha-benzoyl-Val-Lys-Lys-Arg-7-amido-4-trifluoromethylcoumarin + H2O -> ? [Rhee 2009]; Nalpha-benzoyl-Arg-Arg-7-amido-4-methylcoumarin + H2O -> Nalpha-benzoyl-Arg-Arg + 7-amino-4-methylcoumarin [Hamer 2009, Caglic 2009]; Nalpha-benzoyl-Phe-Arg-7-amido-4-methylcoumarin + H2O -> Nalpha-benzoyl-Phe-Arg + 7-amino-4-methylcoumarin [Caglic 2009]; carbobenzoxy-Arg-Arg-7-amido-4-methylcoumarin + H2O -> carbobenzoxy-Arg-Arg + 7-amino-4-methylcoumarin [Kim 2008, Aoki 2008, Geraghty 2008]; Phe-Lys-4-aminobenzyloxycarbonyl-doxorubicin prodrug-albumin + H2O -> ? (albumin-binding prodrug of doxorubicin, which incorporates a maleimide moiety and a 4-aminobenzyloxycarbonyl spacer coupled to the dipeptide Phe-Lys, is cleaved by cathepsin B) [Abu Ajaj 2009]; the enzyme plays an important role in cancer invasion and metastasis, the enzyme content is positively correlated with tumors in different tissue types; products: (not stated) [Herszenyi 2008b]; Collagen IV + H2O -> ? (quenched fluorescent protein) [Cavallo-Medved 2009]; Gelatin + H2O -> ? (quenched fluorescent protein) [Cavallo-Medved 2009]; N-alpha-benzyloxycarbonyl-L-arginyl-L-arginine-4-methyl-7-coumarylamide + H2O -> N-alpha-benzyloxycarbonyl-L-arginyl-L-arginine + 4-methyl-7-coumarylamine [Cavallo-Medved 2009]; carbobenzoxy-Phe-Ala-Arg-7-amido-4-methylcoumarin + H2O -> carbobenzoxy-Phe-Ala-Arg + 7-amino-4-methylcoumarin (a fluorogenic substrate) [Redzynia 2008]; carbobenzoxy-Phe-Arg-7-amido-4-methylcoumarin + H2O -> carbobenzoxy-Phe-Arg + 7-amino-4-methylcoumarin (a fluorogenic substrate) [Redzynia 2008]; carbobenzoxy-Phe-Ala-Arg-7-amido-4-methylcoumarin + H2O -> carbobenzoxy-Phe-Ala-Arg + 7-amino-4-methylcoumarin [Yamaguchi 2008]; carbobenzoxy-Phe-Arg-7-amido-4-methylcoumarin + H2O -> carbobenzoxy-Phe-Arg + 7-amino-4-methylcoumarin [Yamaguchi 2008]; Gly-Arg-7-amido-4-methylcoumarin + H2O -> Gly-Arg + 7-amino-4-methylcoumarin (a fluorogenic substrate) [Elkaim 2008]; TNF-alpha + H2O -> ? [Ha 2008]; Z-Arg-Arg-p-nitroanilide + H2O -> ? (1 microM, pH 6.0, 10 nanoM cathepsin B) [Fricker 2008]; carbobenzoxy-Arg-Arg-7-amido-4-methylcoumarin + H2O -> carbobenzoxy-Arg-Arg + 7-amino-4-methylcoumarin (a fluorogenic substrate of Na-CP-3) [Giusti 2008]; 2-aminobenzoyl-Gly-Ile-Val-Arg-Ala-(Nepsilon-2,4-dinitrophenyl)Lys + H2O -> 2-aminobenzoyl-Gly-Ile-Val-Arg + Ala-(Nepsilon-2,4-dinitrophenyl)Lys (an exoproteolytic substrate) [Schenker 2008]

References:
[Brzin 1988] Brzin, J.; Popovic, T.; Drobnic-Kosorok, M.; Kotnik, M.; Turk, V. Inhibitors of cysteine proteinases from potato (1988), Biol. Chem. Hoppe-Seyler, 369, 233-238.
[Buttle 1988] Buttle, D.J.; Bonner, B.C.; Burnett, D.; Barrett, A.J. A catalytically active high-Mr form of human cathepsin B from sputum (1988), Biochem. J., 254, 693-699.
[Baricos 1988] Baricos, W.H.; Zhou, Y.; Mason, R.W.; Barrett, A.J. Human kidney cathepsins B and L. Characterization and potential role in degradation of glomerular basement membrane (1988), Biochem. J., 252, 301-304.
[Simon 1986] Simon, J.; Duffy, M.J. Characterization of a cathepsin B-like enzyme from breast cancer (1986), Biochem. Soc. Trans., 14, 460.
[Rich 1986] Rich, D.H.; Brown, M.A.; Barrett, A.J. Purification of cathepsin B by a new form of affinity chromatography (1986), Biochem. J., 235, 731-734.
[Gounaris 1982] Gounaris, A.D.; Slater, E.E. Cathepsin B from human renal cortex (1982), Biochem. J., 205, 295-302.
[Barrett 1981] Barrett, A.J.; Kirschke, H. Cathepsin B, Cathepsin H, and cathepsin L (1981), Methods Enzymol., 80, 535-561.
[Evans 1978] Evans, P.; Etherington, D.J. Characterisation of cathepsin B and collagenolytic cathepsin from human placenta (1978), Eur. J. Biochem., 83, 87-97.
[Swanson 1974] Swanson, A.A.; Martin, B.J.; Spicer, S.S. Human placental cathepsin B1. Isolation and some physical properties (1974), Biochem. J., 137, 223-228.
[Krupa 2002] Krupa, J.C.; Hasnain, S.; Nagler, D.K.; Menard, R.; Mort, J.S. S2' substrate specificity and the role of His110 and His111 in the exopeptidase activity of human cathepsin B (2002), Biochem. J., 361, 613-619.
[Cezari 2002] Cezari, M.H.; Puzer, L.; Juliano, M.A.; Carmona, A.K.; Juliano, L. Cathepsin B carboxydipeptidase specificity analysis using internally quenched fluorescent peptides (2002), Biochem. J., 368, 365-369.
[Therrien 2001] Therrien, C.; Lachance, P.; Sulea, T.; Purisima, E.O.; Qi, H.; Ziomek, E.; Alvarez-Hernandez, A.; Roush, W.R.; Menard, R. Cathepsins X and B can be differentiated through their respective mono- and dipeptidyl carboxypeptidase activities (2001), Biochemistry, 40, 2702-2711.
[Melo 2001] Melo, R.L.; Barbosa Pozzo, R.C.; Alves, L.C.; Perissutti, E.; Caliendo, G.; Santagada, V.; Juliano, L.; Juliano, M.A. Synthesis and hydrolysis by cathepsin B of fluorogenic substrates with the general structure benzoyl-X-ARG-MCA containing non-natural basic amino acids at position X (2001), Biochim. Biophys. Acta, 1547, 82-94.
[Menard 2001] Menard, R.; Therrien, C.; Lachance, P.; Sulea, T.; Qi, H.; Alvarez-Hernandez, A.; Roush, W.R. Cathepsins X and B display distinct activity profiles that can be exploited for inhibitor design (2001), Biol. Chem., 382, 839-845.
[Cathers 2002] Cathers, B.E.; Barrett, C.; Palmer, J.T.; Rydzewski, R.M. pH Dependence of inhibitors targeting the occluding loop of cathepsin B (2002), Bioorg. Chem., 30, 264-275.
[Taggart 2001] Taggart, C.C.; Lowe, G.J.; Greene, C.M.; Mulgrew, A.T.; O'Neill, S.J.; Levine, R.L.; McElvaney, N.G. Cathepsin B, L, and S cleave and inactivate secretory leucoprotease inhibitor (2001), J. Biol. Chem., 276, 33345-33352.
[Almeida 2001] Almeida, P.C.; Nantes, I.L.; Chagas, J.R.; Rizzi, C.C.; Faljoni-Alario, A.; Carmona, E.; Juliano, L.; Nader, H.B.; Tersariol, I.L. Cathepsin B activity regulation. Heparin-like glycosaminogylcans protect human cathepsin B from alkaline pH-induced inactivation (2001), J. Biol. Chem., 276, 944-951.
[Del Nery 2000] Del Nery, E.; Alves, L.C.; Melo, R.L.; Cesari, M.H.; Juliano, L.; Juliano, M.A. Specificity of cathepsin B to fluorescent substrates containing benzyl side-chain-substituted amino acids at P1 subsite (2000), J. Protein Chem., 19, 33-38.
[Lindkvist 2006] Lindkvist, B.; Fajardo, I.; Pejler, G.; Borgstrom, A. Cathepsin B activates human trypsinogen 1 but not proelastase 2 or procarboxypeptidase B (2006), Pancreatology, 6, 224-231.
[Cotrin 2004] Cotrin, S.S.; Puzer, L.; de Souza Judice, W.A.; Juliano, L.; Carmona, A.K.; Juliano, M.A. Positional-scanning combinatorial libraries of fluorescence resonance energy transfer peptides to define substrate specificity of carboxydipeptidases: assays with human cathepsin B (2004), Anal. Biochem., 335, 244-252.
[Cunha 2005] Cunha, R.L.; Urano, M.E.; Chagas, J.R.; Almeida, P.C.; Bincoletto, C.; Tersariol, I.L.; Comasseto, J.V. Tellurium-based cysteine protease inhibitors: evaluation of novel organotellurium(IV) compounds as inhibitors of human cathepsin B (2005), Bioorg. Med. Chem. Lett., 15, 755-760.
[Troy 2004] Troy, A.M.; Sheahan, K.; Mulcahy, H.E.; Duffy, M.J.; Hyland, J.M.; ODonoghue, D.P. Expression of cathepsin B and L antigen and activity is associated with early colorectal cancer progression (2004), Eur. J. Cancer, 40, 1610-1616.
[Laurent-Matha 2006] Laurent-Matha, V.; Derocq, D.; Prebois, C.; Katunuma, N.; Liaudet-Coopman, E. Processing of human cathepsin D is independent of its catalytic function and auto-activation: involvement of cathepsins L and B (2006), J. Biochem., 139, 363-371.
[Premzl 2006] Premzl, A.; Turk, V.; Kos, J. Intracellular proteolytic activity of cathepsin B is associated with capillary-like tube formation by endothelial cells in vitro (2006), J. Cell. Biochem., 97, 1230-1240.
[Wieczerzak 2005] Wieczerzak, E.; Jankowska, E.; Rodziewicz-Motowidlo, S.; Gieldon, A.; Lagiewka, J.; Grzonka, Z.; Abrahamson, M.; Grubb, A.; Broemme, D. Novel azapeptide inhibitors of cathepsins B and K. Structural background to increased specificity for cathepsin B (2005), J. Pept. Res., 66 Suppl 1, 1-11.
[Taha 2006] Taha, T.A.; El-Alwani, M.; Hannun, Y.A.; Obeid, L.M. Sphingosine kinase-1 is cleaved by cathepsin B in vitro: Identification of the initial cleavage sites for the protease (2006), FEBS Lett., 580, 6047-6054.
[Schmid 2007] Schmid, B.; Chung, D.E.; Warnecke, A.; Fichtner, I.; Kratz, F. Albumin-binding prodrugs of camptothecin and doxorubicin with an Ala-Leu-Ala-Leu-linker that are cleaved by cathepsin B: synthesis and antitumor efficacy (2007), Bioconjug. Chem., 18, 702-716.
[Serveau-Avesque 2006] Serveau-Avesque, C.; Ferrer-Di Martino, M.; Herve-Grepinet, V.; Hazouard, E.; Gauthier, F.; Diot, E.; Lalmanach, G. Active cathepsins B, H, K, L and S in human inflammatory bronchoalveolar lavage fluids (2006), Biol. Cell., 98, 15-22.
[Myers 2007] Myers, M.C.; Napper, A.D.; Motlekar, N.; Shah, P.P.; Chiu, C.H.; Beavers, M.P.; Diamond, S.L.; Huryn, D.M.; Smith, A.B. Identification and characterization of 3-substituted pyrazolyl esters as alternate substrates for cathepsin B: the confounding effects of DTT and cysteine in biological assays (2007), Bioorg. Med. Chem. Lett., 17, 4761-4766.
[Hoang 2008a] Hoang, V.L.; Li, Y.; Kim, S.K. Cathepsin B inhibitory activities of phthalates isolated from a marine Pseudomonas strain (2008), Bioorg. Med. Chem. Lett., 18, 2083-2088.
[Sandes 2007] Sandes, E.; Lodillinsky, C.; Cwirenbaum, R.; Argueelles, C.; Casabe, A.; Eijan, A.M. Cathepsin B is involved in the apoptosis intrinsic pathway induced by Bacillus Calmette-Guerin in transitional cancer cell lines (2007), Int. J. Mol. Med., 20, 823-828.
[Gunatilleke 2008a] Gunatilleke, S.S.; de Oliveira, C.A.; McCammon, J.A.; Barrios, A.M. Inhibition of cathepsin B by Au(I) complexes: a kinetic and computational study (2008), J. Biol. Inorg. Chem., 13, 555-561.
[Nagaraj 2006] Nagaraj, N.S.; Vigneswaran, N.; Zacharias, W. Cathepsin B mediates TRAIL-induced apoptosis in oral cancer cells (2006), J. Cancer Res. Clin. Oncol., 132, 171-183.
[Hasan 2006] Hasan, L.; Mazzucchelli, L.; Liebi, M.; Lis, M.; Hunger, R.E.; Tester, A.; Overall, C.M.; Wolf, M. Function of liver activation-regulated chemokine/CC chemokine ligand 20 is differently affected by cathepsin B and cathepsin D processing (2006), J. Immunol., 176, 6512-6522.
[Gunatilleke 2008b] Gunatilleke, S.S.; Barrios, A.M. Tuning the Au(I)-mediated inhibition of cathepsin B through ligand substitutions (2008), J. Inorg. Biochem., 102, 555-563.
[Link 2007] Link, M.A.; Silva, L.A.; Schaffer, P.A. Cathepsin B mediates cleavage of herpes simplex virus type 1 origin binding protein (OBP) to yield OBPC-1, and cleavage is dependent upon viral DNA replication (2007), J. Virol., 81, 9175-9182.
[Rhee 2009] Rhee, S.H.; Kang, J.; Nahm, D.S. Cystatins and cathepsin B during orthodontic tooth movement (2009), Am. J. Orthod. Dentofacial. Orthop., 135, 99-105.
[Hamer 2009] Hamer, I.; Delaive, E.; Dieu, M.; Abdel-Sater, F.; Mercy, L.; Jadot, M.; Arnould, T. Up-regulation of cathepsin B expression and enhanced secretion in mitochondrial DNA-depleted osteosarcoma cells (2009), Biol. Cell, 101, 31-41.
[Caglic 2009] Caglic, D.; Kosec, G.; Bojic, L.; Reinheckel, T.; Turk, V.; Turk, B. Murine and human cathepsin B exhibit similar properties: possible implications for drug discovery (2009), Biol. Chem., 390, 175-179.
[Kim 2008] Kim, S.H.; Jhon, D.J.; Song, J.H.; No, J.S.; Kang, N.S. Effect of novel N-cyano-tetrahydro-pyridazine compounds, a class of cathepsin K inhibitors, on the bone resorptive activity of mature osteoclasts (2008), Bioorg. Med. Chem. Lett., 18, 3988-3991.
[Abu Ajaj 2009] Abu Ajaj, K.; Graeser, R.; Fichtner, I.; Kratz, F. In vitro and in vivo study of an albumin-binding prodrug of doxorubicin that is cleaved by cathepsin B (2009), Cancer Chemother. Pharmacol., 64, 413-418.
[Herszenyi 2008b] Herszenyi, L.; Istvan, G.; Cardin, R.; De Paoli, M.; Plebani, M.; Tulassay, Z.; Farinati, F. Serum cathepsin B and plasma urokinase-type plasminogen activator levels in gastrointestinal tract cancers (2008), Eur. J. Cancer Prev., 17, 438-445.
[Cavallo-Medved 2009] Cavallo-Medved, D.; Rudy, D.; Blum, G.; Bogyo, M.; Caglic, D.; Sloane, B.F. Live-cell imaging demonstrates extracellular matrix degradation in association with active cathepsin B in caveolae of endothelial cells during tube formation (2009), Exp. Cell Res., 315, 1234-1246.
[Tsai 2009] Tsai, H.T.; Wang, P.H.; Tee, Y.T.; Lin, L.Y.; Hsieh, Y.S.; Yang, S.F. Imbalanced serum concentration between cathepsin B and cystatin C in patients with pelvic inflammatory disease (2009), Fertil. Steril., 91, 549-555.
[Czyzewska 2008] Czyzewska, J.; Guzinska-Ustymowicz, K.; Kemona, A.; Bandurski, R. The expression of matrix metalloproteinase 9 and cathepsin B in gastric carcinoma is associated with lymph node metastasis, but not with postoperative survival (2008), Folia Histochem. Cytobiol., 46, 57-64.
[Devetzi 2009] Devetzi, M.; Scorilas, A.; Tsiambas, E.; Sameni, M.; Fotiou, S.; Sloane, B.F.; Talieri, M. Cathepsin B protein levels in endometrial cancer: Potential value as a tumour biomarker (2009), Gynecol. Oncol., 112, 531-536.
[Redzynia 2008] Redzynia, I.; Ljunggren, A.; Abrahamson, M.; Mort, J.S.; Krupa, J.C.; Jaskolski, M.; Bujacz, G. Displacement of the occluding loop by the parasite protein, chagasin, results in efficient inhibition of human cathepsin B (2008), J. Biol. Chem., 283, 22815-22825.
[Yamaguchi 2008] Yamaguchi, T.; Naruishi, K.; Arai, H.; Nishimura, F.; Takashiba, S. IL-6/sIL-6R enhances cathepsin B and L production via caveolin-1-mediated JNK-AP-1 pathway in human gingival fibroblasts (2008), J. Cell. Physiol., 217, 423-432.
[Elkaim 2008] Elkaim, R.; Werner, S.; Kocgozlu, L.; Tenenbaum, H. P. gingivalis regulates the expression of cathepsin B and cystatin C (2008), J. Dent. Res., 87, 932-936.
[Ha 2008] Ha, S.D.; Martins, A.; Khazaie, K.; Han, J.; Chan, B.M.; Kim, S.O. Cathepsin B is involved in the trafficking of TNF-alpha-containing vesicles to the plasma membrane in macrophages (2008), J. Immunol., 181, 690-697.
[Fricker 2008] Fricker, S.P.; Mosi, R.M.; Cameron, B.R.; Baird, I.; Zhu, Y.; Anastassov, V.; Cox, J.; Doyle, P.S.; Hansell, E.; Lau, G.; Langille, J.; Olsen, M.; Qin, L.; Skerlj, R.; Wong, R.S.; Santucci, Z.; McKerrow, J.H. Metal compounds for the treatment of parasitic diseases (2008), J. Inorg. Biochem., 102, 1839-1845.
[Giusti 2008] Giusti, I.; D'Ascenzo, S.; Millimaggi, D.; Taraboletti, G.; Carta, G.; Franceschini, N.; Pavan, A.; Dolo, V. Cathepsin B mediates the pH-dependent proinvasive activity of tumor-shed microvesicles (2008), Neoplasia, 10, 481-488.
[Schenker 2008] Schenker, P.; Alfarano, P.; Kolb, P.; Caflisch, A.; Baici, A. A double-headed cathepsin B inhibitor devoid of warhead (2008), Protein Sci., 17, 2145-2155.
[Aoki 2008] Aoki, T.; Kataoka, H.; Ishibashi, R.; Nozaki, K.; Hashimoto, N. Cathepsin B, K, and S are expressed in cerebral aneurysms and promote the progression of cerebral aneurysms (2008), Stroke, 39, 2603-2610.
[Geraghty 2008] Geraghty, P.; Rogan, M.P.; Greene, C.M.; Brantly, M.L.; ONeill, S.J.; Taggart, C.C.; McElvaney, N.G. Alpha-1-antitrypsin aerosolised augmentation abrogates neutrophil elastase-induced expression of cathepsin B and matrix metalloprotease 2 in vivo and in vitro (2008), Thorax, 63, 621-626.
[Wang 2008] Wang, C.; Jiang, Z.; Yao, J.; Wu, X.; Sun, L.; Liu, C.; Duan, W.; Yan, M.; Sun, L.; Liu, J.; Zhang, L. Participation of cathepsin B in emodin-induced apoptosis in HK-2 cells (2008), Toxicol. Lett., 181, 196-204.
[Pungercar 2009] Pungercar, J.R.; Caglic, D.; Sajid, M.; Dolinar, M.; Vasiljeva, O.; Pozgan, U.; Turk, D.; Bogyo, M.; Turk, V.; Turk, B. Autocatalytic processing of procathepsin B is triggered by proenzyme activity (2009), FEBS J., 276, 660-668.
[Bien 2010] Bien, S.; Rimmbach, C.; Neumann, H.; Niessen, J.; Reimer, E.; Ritter, C.A.; Rosskopf, D.; Cinatl, J.; Michaelis, M.; Schroeder, H.W.; Kroemer, H.K. Doxorubicin-induced cell death requires cathepsin B in HeLa cells (2010), Biochem. Pharmacol., 80, 1466-1477.